homeobox protein HLX1
KEGG ortholog K09339
Symbol: HLX1

## Functional classification
  KEGG Orthology (KO) > Brite Hierarchies > Protein families: genetic information processing > Transcription factors
  Transcription factors > Eukaryotic type > Helix-turn-helix > Homeo domain ANTP: NKL

## Genes in model organisms
  Homo sapiens (human): HLX
  Mus musculus (house mouse): Hlx
  Drosophila melanogaster (fruit fly): H2.0
  Rattus norvegicus (rat): Hlx
  Danio rerio (zebrafish): hlx1

## References
  Mullen AC et al. Hlx is induced by and genetically interacts with T-bet to promote heritable T(H)1 gene induction. Nat Immunol 3:652-8 (2002) PMID:12055627
